MNXR206646: reaction in the MetaNetX namespace

Reaction: trans,cis,cis,cis,cis-2,12,15,18,21-tetracosapentaenoyl-CoA + H(+) + NADPH = all-cis-12,15,18,21-tetracosatetraenoyl-CoA + NADP(+)
Mass and charge balanced.

The same reaction in each source database:
- VMH RE3173C: h + Nicotinamide adenine dinucleotide phosphate - reduced + trans,cis,cis,cis,cis-2,12,15,18,21-tetracosapentaenoyl-CoA => Nicotinamide adenine dinucleotide phosphate + all-cis-12,15,18,21-tetracosatetraenoyl-CoA
- VMH RE3173R: h + Nicotinamide adenine dinucleotide phosphate - reduced + trans,cis,cis,cis,cis-2,12,15,18,21-tetracosapentaenoyl-CoA => Nicotinamide adenine dinucleotide phosphate + all-cis-12,15,18,21-tetracosatetraenoyl-CoA
